DNAJC6 (Homo sapiens): relations recorded in PhosphoSitePlus

DNAJC6 has its phosphorylation controlled by LRRK2 [PMID 18669648, 20363803, 20886841, 21712546, 22617229, 23186163 and 3 more].